MNXR134276: NARINGENIN-CHALCONE-SYNTHASE-RXN

Reaction: 3 malonyl-CoA (MNXM1106093) + (E)-4-coumaroyl-CoA (MNXM1363816) = 3 CO2 (MNXM13) + 4 CoA (MNXM727276) + apigenin (MNXM879)
Not balanced or not checked.

The same reaction in each source database:
- ModelSEED rxn01178 (NARINGENIN-CHALCONE-SYNTHASE-RXN; reac_522): 3 Malonyl-CoA + 4-Coumaroyl-CoA = 4 CoA + 3 CO2 + Apigenin
